booth_bose.ode (SBML model, repository matthiaskoenig/sbmlutils)

XPP model
This model was converted from XPP ode format to SBML using sbmlutils-0.1.5a6.
# $Id: booth_bose.ode,v 1.29 2004/02/09 21:41:46 billl Exp $ ## booth_bose.ode ## Pinsky-Rinzel pyramidal cell ## |||#||| # parameter values par ip0=0.75 # par gLs=0.1 gLd=0.1 gNa=0 gKdr=0 gCa=0 gKahp=0 gKC=0 par gLs=0.1 gLd=0.1 gNa=30 gKdr=15 gCa=10 gKahp=0.8 gKC=15 par VNa=60 VCa=80 VK=-75 VL=-60 Vsyn=0 par gc=2.1 pp=0.5 Cm=3 par alphac=2 betac=0.1 # output cols are t, ODEs, AUXs in order, here: # t vs vd cad hs ns sd cd qd gqk gkc Vs'=(-gLs*(Vs-VL)-gNa*(Minfs(Vs)^2)*hs*(Vs-VNa)-gKdr*ns*(Vs-VK)+(gc/pp)*(Vd-Vs)+Ip0/pp)/Cm Vd'=(-gLd*(Vd-VL)-ICad-gKahp*qd*(Vd-VK)-gKC*cd*chid*(Vd-VK)+(gc*(Vs-Vd))/(1.0-pp))/Cm Cad'= -0.13*ICad-0.075*Cad hs'= alphahs(Vs)-(alphahs(Vs)+betahs(Vs))*hs ns'= alphans(Vs)-(alphans(Vs)+betans(Vs))*ns sd'= alphasd(Vd)-(alphasd(Vd)+betasd(Vd))*sd cd'= alphacd(Vd)-(alphacd(Vd)+betacd(Vd))*cd qd'= alphaqd-(alphaqd+betaqd)*qd # pyramidal cell functions ICad= gCa*sd*sd*(Vd-VCa) alphams(v)= 0.32*(-46.9-v)/(exp((-46.9-v)/4.0)-1.0) betams(v)= 0.28*(v+19.9)/(exp((v+19.9)/5.0)-1.0) Minfs(v)= alphams(v)/(alphams(v)+betams(v)) alphans(v)= 0.016*(-24.9-v)/(exp((-24.9-v)/5.0)-1.0) betans(v)= 0.25*exp(-1.0-0.025*v) alphahs(v)= 0.128*exp((-43.0-v)/18.0) betahs(v)= 4.0/(1.0+exp((-20.0-v)/5.0)) alphasd(v)= 1.6/(1.0+exp(-0.072*(v-5.0))) betasd(v)= 0.02*(v+8.9)/(exp((v+8.9)/5.0)-1.0) alphacd(v)=(1.0-heav(v+10.0))*exp((v+50.0)/11-(v+53.5)/27)/18.975+heav(v+10.0)*2.0*exp((-53.5-v)/27.0) betacd(v)= (1.0-heav(v+10.0))*(2.0*exp((-53.5-v)/27.0)-alphacd(v)) alphaqd= min(0.00002*Cad,0.01) betaqd= 0.001 chid= min(Cad/250.0,1.0) # auxiliary eqns # aux sdc = (gc/pp)*(Vd-Vs) # aux ICa = ICad aux gkq = gKahp*qd aux gkc = gKC*cd*chid # initial conditions init Vs=-60 Vd=-60 # integrator params @ maxstor=80000,total=1.5e3,bound=10000,xlo=0,xhi=1.5e3,ylo=-100,yhi=30 @ meth=cvode,atol=0.0001,toler=0.0001,dt=0.3 done
This file has been produced by sbmlutils.
Copyright © 2017 Matthias Koenig
Redistribution and use of any part of this model, with or without modification, are permitted provided that the following conditions are met:
Redistributions of this SBML file must retain the above copyright notice, this list of conditions and the following disclaimer.
Redistributions in a different form must reproduce the above copyright notice, this list of conditions and the following disclaimer in the documentation and/or other materials provided with the distribution.


Rules and equations
- d(Vs)/dt = ((-gLs) * (Vs - VL) - gNa * Minfs(Vs)^2 * hs * (Vs - VNa) - gKdr * ns * (Vs - VK) + gc / pp * (Vd - Vs) + Ip0 / pp) / Cm
- d(Vd)/dt = ((-gLd) * (Vd - VL) - ICad - gKahp * qd * (Vd - VK) - gKC * cd * chid * (Vd - VK) + gc * (Vs - Vd) / (1 - pp)) / Cm
- d(Cad)/dt = (-0.13) * ICad - 0.075 * Cad
- d(hs)/dt = alphahs(Vs) - (alphahs(Vs) + betahs(Vs)) * hs
- d(ns)/dt = alphans(Vs) - (alphans(Vs) + betans(Vs)) * ns
- d(sd)/dt = alphasd(Vd) - (alphasd(Vd) + betasd(Vd)) * sd
- d(cd)/dt = alphacd(Vd) - (alphacd(Vd) + betacd(Vd)) * cd
- d(qd)/dt = alphaqd - (alphaqd + betaqd) * qd
- ICad = gCa * sd * sd * (Vd - VCa)
- (variable not named in the file) = 0.32 * (-46.9 - v) / (exp((-46.9 - v) / 4) - 1)
- (variable not named in the file) = 0.28 * (v + 19.9) / (exp((v + 19.9) / 5) - 1)
- (variable not named in the file) = alphams(v) / (alphams(v) + betams(v))
- (variable not named in the file) = 0.016 * (-24.9 - v) / (exp((-24.9 - v) / 5) - 1)
- (variable not named in the file) = 0.25 * exp(-1 - 0.025 * v)
- (variable not named in the file) = 0.128 * exp((-43 - v) / 18)
- (variable not named in the file) = 4 / (1 + exp((-20 - v) / 5))
- (variable not named in the file) = 1.6 / (1 + exp((-0.072) * (v - 5)))
- (variable not named in the file) = 0.02 * (v + 8.9) / (exp((v + 8.9) / 5) - 1)
- (variable not named in the file) = (1 - heav(v + 10)) * exp((v + 50) / 11 - (v + 53.5) / 27) / 18.975 + heav(v + 10) * 2 * exp((-53.5 - v) / 27)
- (variable not named in the file) = (1 - heav(v + 10)) * (2 * exp((-53.5 - v) / 27) - alphacd(v))
- alphaqd = min(2e-05 * Cad, 0.01)
- betaqd = 0.001
- chid = min(Cad / 250, 1)
- gkq = gKahp * qd
- gkc = gKC * cd * chid

Functions
- max(x, y) = {x if x > y; otherwise y}
- min(x, y) = {x if x < y; otherwise y}
- heav(x) = {0 if x < 0; 1 if x > 0}

Parameters
ip0 = 0.75; gLs = 0.1; gLd = 0.1; gNa = 30; gKdr = 15; gCa = 10; gKahp = 0.8; gKC = 15; VNa = 60; VCa = 80; VK = -75; VL = -60
Vsyn = 0; gc = 2.1; pp = 0.5; Cm = 3; alphac = 2; betac = 0.1; Vs = -60; Vd = -60; Cad; hs; ns; sd
cd; qd